Mir380 (MGI:MGI:3619389)
Organism: Mus musculus
Type: Gene Ontology causal activity model

Annotated activities:
- Mir380 acts causally upstream of or within cellular response to leukemia inhibitory factor [expression pattern: PMID 20439489]